Target: KRT83
Organism: Homo sapiens
Identifier: P78385
Protein name: Keratin, type II cuticular Hb3

Regulation collected from pathway and interaction resources:
Binding partners, no direction known: KRT31 [HuRI, IntAct; PMID 25416956, 32296183]; KRT38 [HuRI, IntAct; PMID 25416956, 29892012, 32296183]; KRTAP3-3 [HuRI, IntAct; PMID 32296183]

Intercellular roles and location: ecm, intracellular